Curated chemical-gene interactions, Comparative Toxicogenomics Database
Organism: Homo sapiens

Interactions in context:
- GSTP1 protein affects the metabolism of [the compound co-treated with Glutathione] (PMID 9403173)

Compound: benzo(c)chrysene (MeSH C110144)
